Pathway figure: OADHC-dependent pathways of the lysine and tryptophan catabolism, interacting with NAD metabolism
Paper: Synthetic analogues of 2-oxo acids discriminate metabolic contribution of the 2-oxoglutarate and 2-oxoadipate dehydrogenases in mammalian cells and tissues. Artem V. Artiukhov, et al. Sci Rep. 2020;10:1886. PMC7002488, Figure 6

Caption: The OADHC-dependent pathways of the lysine and tryptophan catabolism, interacting with NAD metabolism. Lysine condenses with 2-oxoglutarate into saccharopine leading to 2-oxoadipate, whose oxidative decarboxylation by OADHC generates glutaryl-CoA. Glutarate is formed from glutaryl-CoA by hydrolysis or transacylation reactions. Tryptophan is catabolised through alternative pathways leading to either 2-oxoadipate or quinolinic acid (QA). QA is an intermediate for the de novo biosynthesis of NAD from tryptophan,. In addition to its metabolic functions, NAD has signalling significance for glucose homeostasis, in particular through the Ca2+-mobilizing action of nicotinic acid adenine dinucleotide phosphate (NAADP), whose synthesis from NADP+ requires nicotinate. Dependent on cell-specific expression of the OADH-involving pathways, the OADH inhibition may downregulate saccharopine pathway and/or increase QA for biosynthesis of NAD and its signalling derivatives from tryptophan. The quantified metabolites of the presented pathways are shown in grey. Solid and dashed arrows indicate the single and more than two enzymatic reactions within a metabolic pathway, correspondingly. NA – nicotinic acid (nicotinate); NAADP – nicotinic acid adenine dinucleotide phosphate; NAM – nicotinamide; NAMN – nicotinic acid mononucleotide; QA – quinolinic acid.
